A lipid-related gene of Arabidopsis thaliana (LIPID MAPS Proteome Database).

Function: Binds to phosphatidylinositol-4-phosphate (PtdIns(4)P). May regulate the salicylic acid- (SA-) mediated resistance to pathogens (By similarity). {ECO:0000250}.
Similarity: Contains 1 PH domain. {ECO:0000255 PROSITE- ProRule:PRU00145}.
Similarity: Contains 1 START domain. {ECO:0000255 PROSITE- ProRule:PRU00197}.
Subcellular Location: Endoplasmic reticulum membrane {ECO:0000250}; Single-pass membrane protein {ECO:0000250}. Cell membrane {ECO:0000250}; Single-pass membrane protein {ECO:0000250}. Endosome membrane {ECO:0000250}; Single-pass membrane protein {ECO:0000250}.
GO function: lipid binding (IEA)
GO process: defense response (IEA)
GO component: endoplasmic reticulum (IEA); endosome (IEA); integral component of membrane (IEA); plasma membrane (IEA)
Domains: Domain of unknown function DUF1336; Pleckstrin homology domain; Pleckstrin homology-like domain; START-like domain; START_lipid-bd_dom

This is AT5G45560, ENHANCED DISEASE RESISTANCE 2-like protein (Arabidopsis thaliana).